L-histidine biosynthesis in Pseudoalteromonas translucida (strain TAC 125)

Class: Amino-acid biosynthesis

Sub-pathway: L-histidine from 5-phospho-alpha-D-ribose 1-diphosphate
Step 4 of 9: 1-(5-phosphoribosyl)-5-[(5-phosphoribosylamino)methylideneamino] imidazole-4-carboxamide isomerase, gene hisA (PSHAb0489), UniProt Q3ICF4, EC 5.3.1.16
  1-(5-phospho-beta-D-ribosyl)-5-[(5-phospho-beta-D-ribosylamino)methylideneamino]imidazole-4-carboxamide = 5-[(5-phospho-1-deoxy-D-ribulos-1-ylimino)methylamino]-1-(5-phospho-beta-D-ribosyl)imidazole-4-carboxamide [RHEA:15469]
  Location: Cytoplasm
  Evidence for the pathway: by sequence model
Step 5 of 9: Imidazole glycerol phosphate synthase subunit HisF, gene hisF (PSHAb0483), UniProt Q3ICD4, EC 4.3.2.10
  5-[(5-phospho-1-deoxy-D-ribulos-1-ylimino)methylamino]-1-(5-phospho-beta-D-ribosyl)imidazole-4-carboxamide + L-glutamine = D-erythro-1-(imidazol-4-yl)glycerol 3-phosphate + 5-amino-1-(5-phospho-beta-D-ribosyl)imidazole-4-carboxamide + L-glutamate + H(+) [RHEA:24793]
  Location: Cytoplasm
  Function: IGPS catalyzes the conversion of PRFAR and glutamine to IGP, AICAR and glutamate. The HisF subunit catalyzes the cyclization activity that produces IGP and AICAR from PRFAR using the ammonia provided by the HisH subunit.
  Evidence for the pathway: by sequence model
Step 9 of 9: Histidinol dehydrogenase, gene hisD (PSHAb0493), UniProt Q3ICF0, EC 1.1.1.23
  L-histidinol + 2 NAD(+) + H2O = L-histidine + 2 NADH + 3 H(+) [RHEA:20641]
  Cofactors: Zn(2+)
  Evidence for the pathway: by sequence model
